Abcc2 (MGI:MGI:1352447)
Organism: Mus musculus
Type: Gene Ontology causal activity model

Annotated activities:
- Abcc2 has protein binding; input Rdx [PMID 12068294]
- Abcc2 has protein binding; input Ezr [PMID 12068294]
Other statements:
- Abcc2 (located in apical plasma membrane) [PMID 12951053]
- Abcc2 (located in intercellular canaliculus) [PMID 12068294]
- Abcc2 (located in membrane) [PMID 11279518]
- Abcc2 (located in plasma membrane) [PMID 12951053]